plcg1 (ZFIN:ZDB-GENE-030421-3)
GO-CAM causal activity model. Organism: Danio rerio.

Annotated activities:
- plcg1 acts causally upstream of or within regulation of angioblast cell migration involved in selective angioblast sprouting [mutant phenotype: PMID 19815777]
- plcg1 acts causally upstream of or within vasculogenesis [mutant phenotype: PMID 15998812]
- plcg1 acts causally upstream of or within angiogenesis [mutant phenotype: PMID 19332767]
- plcg1 acts causally upstream of or within artery morphogenesis [mutant phenotype: PMID 19815777]
- plcg1 acts causally upstream of or within granulocyte differentiation [mutant phenotype: PMID 23220656]
- plcg1 acts causally upstream of or within hematopoietic stem cell differentiation [mutant phenotype: PMID 19332767]
- plcg1 acts causally upstream of or within fin regeneration [mutant phenotype: PMID 16565716]
- plcg1 acts causally upstream of or within regulation of heart contraction [mutant phenotype: PMID 15998812]